Lactobacillus regulate skeletal muscle pathways through short-chain fatty acids
Probiotics and muscle health: the impact of Lactobacillus on sarcopenia through the gut-muscle axis. Jingjun Zhu, et al. Front Microbiol. 2025;16(NA). PMC11952772, F2

Lactobacillus regulate skeletal muscle pathways through short-chain fatty acids. Ffar2/3, free fatty acid receptors 2 and 3; IGF-1, insulin like growth factor; IGF1R, IGF-1 membrane receptor; MTOR, rapamycin target protein; CPT-1, carnitine palmitoyltransferase 1; PGC-1α, peroxisome proliferator-activated receptor gamma coactivator 1-alpha; PI3K, phosphatidylinositol kinase; AMPK, adenylate activated protein kinase; FoxO, forked transcription factor; MuRF-1, muscle specific ring finger protein 1; Atrogin, human muscle atrophy protein Fbox; HDAC, histone deacetylase; MEF2, myocyte enhancer factor 2; MyoD, myogenic differentiation antigen (Created with figdraw.com)

Automatic matches of the figure's words to Homo sapiens gene names (unchecked): IGF1, MTOR, FFAR2, FFAR3
